Curated chemical-gene interactions, Comparative Toxicogenomics Database (part 3 of 16)
Organism: Mus musculus

- [[the compound deficiency co-treated with Blood Glucose deficiency] co-treated with [the compound co-treated with Blood Glucose]] results in increased cleavage of CASP3 protein (PMID 35307376)
- [the compound deficiency co-treated with Glucose deficiency] results in increased activity of CASP3 protein (PMID 25238743, 25488258, 28675767)
- [the compound deficiency co-treated with Glucose deficiency] results in increased cleavage of CASP3 protein (PMID 24682241)
- [the compound deficiency co-treated with Glucose deficiency] results in increased expression of CASP3 protein (PMID 39326406)
- [the compound deficiency co-treated with the compound] results in increased cleavage of CASP3 protein (PMID 35307376)
- PHLPP2 protein affects the reaction [the compound deficiency results in increased activity of CASP3 protein] (PMID 31610156)
- PHLPP2 protein promotes the reaction [the compound deficiency results in increased activity of CASP3 protein] (PMID 31610156)
- Resveratrol inhibits the reaction [[the compound deficiency co-treated with Glucose deficiency] results in increased activity of CASP3 protein] (PMID 25488258)
- Resveratrol inhibits the reaction [[the compound deficiency co-treated with Glucose deficiency] results in increased cleavage of CASP3 protein] (PMID 24682241)
- SGMS2 protein promotes the reaction [the compound deficiency results in increased activity of CASP3 protein] (PMID 33111559)
- SIRT1 promotes the reaction [SNHG12 mRNA inhibits the reaction [[the compound deficiency co-treated with the compound] results in increased cleavage of CASP3 protein]] (PMID 35307376)
- SIRT7 protein inhibits the reaction [[the compound deficiency co-treated with Glucose deficiency] results in increased activity of CASP3 protein] (PMID 28675767)
- SNHG12 mRNA inhibits the reaction [[the compound deficiency co-treated with the compound] results in increased cleavage of CASP3 protein] (PMID 35307376)
- SNHG12 mRNA promotes the reaction [Octreotide inhibits the reaction [[[the compound deficiency co-treated with Blood Glucose deficiency] co-treated with [the compound co-treated with Blood Glucose]] results in increased cleavage of CASP3 protein]] (PMID 35307376)
- TWS 119 inhibits the reaction [PHLPP2 protein promotes the reaction [the compound deficiency results in increased activity of CASP3 protein]] (PMID 31610156)
- U 0126 inhibits the reaction [[the compound deficiency co-treated with Glucose deficiency] results in increased cleavage of CASP3 protein] (PMID 24682241)
- VDAC1 protein inhibits the reaction [Resveratrol inhibits the reaction [[the compound deficiency co-treated with Glucose deficiency] results in increased activity of CASP3 protein]] (PMID 25488258)
- VDAC1 protein promotes the reaction [[the compound deficiency co-treated with Glucose deficiency] results in increased activity of CASP3 protein] (PMID 25488258)
- wedelolactone inhibits the reaction [the compound results in increased cleavage of CASP3 protein] (PMID 39110510)
- YAP1 promotes the reaction [SNHG12 mRNA inhibits the reaction [[the compound deficiency co-treated with the compound] results in increased cleavage of CASP3 protein]] (PMID 35307376)
- zAsp(Ome)-Arg-His-Asp(Ome)-fluoromethyl ketone inhibits the reaction [[Butylated Hydroxytoluene co-treated with the compound] results in increased cleavage of CASP3 protein] (PMID 16272459)
- [NFE2L2 protein affects the susceptibility to the compound] which affects the expression of CASP4 mRNA (PMID 30529165)
- [NFE2L2 protein affects the susceptibility to the compound] which affects the expression of CASTOR2 mRNA (PMID 30529165)
- cyclopamine inhibits the reaction [polydatin inhibits the reaction [[the compound deficiency co-treated with Glucose deficiency] results in decreased activity of CAT protein]] (PMID 27481074)
- cyclopamine promotes the reaction [[the compound deficiency co-treated with Glucose deficiency] results in decreased activity of CAT protein] (PMID 27481074)
- [NFE2L2 protein affects the susceptibility to the compound] which affects the expression of CAT mRNA (PMID 30529165)
- [the compound deficiency co-treated with Glucose deficiency] results in decreased activity of CAT protein (PMID 27481074)
- polydatin inhibits the reaction [[the compound deficiency co-treated with Glucose deficiency] results in decreased activity of CAT protein] (PMID 27481074)
- CAV1 gene mutant form results in increased susceptibility to the compound deficiency (PMID 24835767)
- [CAV1 gene mutant form results in increased susceptibility to the compound deficiency] which results in increased expression of CYBB mRNA (PMID 24835767)
- [CAV1 gene mutant form results in increased susceptibility to the compound deficiency] which results in increased expression of CYBB protein (PMID 24835767)
- [CAV1 gene mutant form results in increased susceptibility to the compound deficiency] which results in increased expression of NOX4 mRNA (PMID 24835767)
- [CAV1 gene mutant form results in increased susceptibility to the compound deficiency] which results in increased expression of NOX4 protein (PMID 24835767)
- [NFE2L2 protein affects the susceptibility to the compound] which affects the expression of CAV3 mRNA (PMID 30529165)
- [NFE2L2 protein affects the susceptibility to the compound] which affects the expression of CAVIN2 mRNA (PMID 30529165)
- [NFE2L2 protein affects the susceptibility to the compound] which affects the expression of CAVIN3 mRNA (PMID 30529165)
- [NFE2L2 protein affects the susceptibility to the compound] which affects the expression of CBLC mRNA (PMID 30529165)
- [NFE2L2 protein affects the susceptibility to the compound] which affects the expression of CBR1 mRNA (PMID 30529165)
- [NFE2L2 protein affects the susceptibility to the compound] which affects the expression of CBR2 mRNA (PMID 30529165)
- CBS gene mutant form results in increased susceptibility to [Blood Glucose deficiency co-treated with the compound deficiency] (PMID 31283913)
- [CBS gene mutant form results in increased susceptibility to [Blood Glucose deficiency co-treated with the compound deficiency]] which results in increased acetylation of RELA protein (PMID 31283913)
- [CBS gene mutant form results in increased susceptibility to [Blood Glucose deficiency co-treated with the compound deficiency]] which results in increased expression of IL1B protein (PMID 31283913)
- [CBS gene mutant form results in increased susceptibility to [Blood Glucose deficiency co-treated with the compound deficiency]] which results in increased expression of IL6 protein (PMID 31283913)
- [CBS gene mutant form results in increased susceptibility to [Blood Glucose deficiency co-treated with the compound deficiency]] which results in increased expression of TNF protein (PMID 31283913)
- [NFE2L2 protein affects the susceptibility to the compound] which affects the expression of CBX6 mRNA (PMID 30529165)
- [NFE2L2 protein affects the susceptibility to the compound] which affects the expression of CCDC141 mRNA (PMID 30529165)
- [NFE2L2 protein affects the susceptibility to the compound] which affects the expression of CCDC68 mRNA (PMID 30529165)
- [NFE2L2 protein affects the susceptibility to the compound] which affects the expression of CCDC86 mRNA (PMID 30529165)
- [NFE2L2 protein affects the susceptibility to the compound] which affects the expression of CCKAR mRNA (PMID 30529165)
- SCGB1A1 protein affects the reaction [the compound results in increased expression of CCL11 mRNA] (PMID 10027076)
- [NFE2L2 protein affects the susceptibility to the compound] which affects the expression of CCL17 mRNA (PMID 30529165)
- CCL2 results in increased susceptibility to the compound deficiency (PMID 23043544)
- cyclo(Trp-Asp-Pro-Val-Leu) inhibits the reaction [the compound results in increased expression of CCL2 mRNA] (PMID 25203536)
- [NFE2L2 protein affects the susceptibility to the compound] which affects the expression of CCL2 mRNA (PMID 30529165)
- R 59949 inhibits the reaction [the compound deficiency results in increased expression of CCL2 protein] (PMID 23043544)
- Valsartan inhibits the reaction [the compound deficiency results in increased expression of CCL2 mRNA] (PMID 18436887)
- [NFE2L2 protein affects the susceptibility to the compound] which affects the expression of CCL3 mRNA (PMID 30529165)
- SCGB1A1 protein affects the reaction [the compound results in increased expression of CCL3 mRNA] (PMID 10027076)
- POSTN gene mutant form inhibits the reaction [the compound results in increased expression of CCL4 mRNA] (PMID 22363622)
- [POSTN gene mutant form results in decreased susceptibility to the compound] which results in decreased expression of CCL4 mRNA (PMID 22363622)
- SCGB1A1 protein affects the reaction [the compound results in increased expression of CCL4 mRNA] (PMID 10027076)
- [NFE2L2 protein affects the susceptibility to the compound] which affects the expression of CCL5 mRNA (PMID 30529165)
- [NFE2L2 protein affects the susceptibility to the compound] which affects the expression of CCL7 mRNA (PMID 30529165)
- [NFE2L2 protein affects the susceptibility to the compound] which affects the expression of CCL9 mRNA (PMID 30529165)
- [NFE2L2 protein affects the susceptibility to the compound] which affects the expression of CCN1 mRNA (PMID 30529165)
- [the compound deficiency co-treated with Blood Glucose deficiency] results in increased expression of CCN1 mRNA (PMID 19640911)
- NFE2L2 protein affects the reaction [the compound deficiency results in increased expression of CCN2 protein] (PMID 30096613)
- [NFE2L2 protein affects the susceptibility to the compound] which affects the expression of CCN2 mRNA (PMID 30529165)
- [NFE2L2 protein affects the susceptibility to sulforaphane] affects the reaction [the compound deficiency results in increased expression of CCN2 protein] (PMID 30096613)
- sulforaphane inhibits the reaction [the compound deficiency results in increased expression of CCN2 protein] (PMID 30096613)
- [NFE2L2 protein affects the susceptibility to the compound] which affects the expression of CCN4 mRNA (PMID 30529165)
- [Butylated Hydroxytoluene co-treated with the compound] results in increased expression of CCND1 protein (PMID 16272459)
- cyclopamine inhibits the reaction [[the compound deficiency co-treated with Glucose deficiency] results in increased expression of CCND1 mRNA] (PMID 27481074)
- cyclopamine inhibits the reaction [polydatin promotes the reaction [[the compound deficiency co-treated with Glucose deficiency] results in increased expression of CCND1 mRNA]] (PMID 27481074)
- [the compound deficiency co-treated with Glucose deficiency] results in increased expression of CCND1 mRNA (PMID 27481074)
- polydatin promotes the reaction [[the compound deficiency co-treated with Glucose deficiency] results in increased expression of CCND1 mRNA] (PMID 27481074)
- cyclopamine inhibits the reaction [[the compound deficiency co-treated with Glucose deficiency] results in increased expression of CCND2 mRNA] (PMID 27481074)
- cyclopamine inhibits the reaction [polydatin promotes the reaction [[the compound deficiency co-treated with Glucose deficiency] results in increased expression of CCND2 mRNA]] (PMID 27481074)
- [the compound deficiency co-treated with Glucose deficiency] results in increased expression of CCND2 mRNA (PMID 27481074)
- polydatin promotes the reaction [[the compound deficiency co-treated with Glucose deficiency] results in increased expression of CCND2 mRNA] (PMID 27481074)
- [NFE2L2 protein affects the susceptibility to the compound] which affects the expression of CCNG1 mRNA (PMID 30529165)
- [NFE2L2 protein affects the susceptibility to the compound] which affects the expression of CCNI mRNA (PMID 30529165)
- the compound inhibits the reaction [the compound deficiency results in increased expression of CCNI mRNA] (PMID 22629407)
- [sulforaphane affects the susceptibility to the compound] which affects the expression of CCNJ mRNA (PMID 30529165)
- [sulforaphane affects the susceptibility to the compound] which affects the expression of CCNYL1 mRNA (PMID 30529165)
- [NFE2L2 protein affects the susceptibility to the compound] which affects the expression of CCP110 mRNA (PMID 30529165)
- [NFE2L2 protein affects the susceptibility to the compound] which affects the expression of CCPG1 mRNA (PMID 30529165)
- HIF1A protein promotes the reaction [the compound deficiency results in increased expression of CCR1 mRNA] (PMID 20880076)
- [NFE2L2 protein affects the susceptibility to the compound] which affects the expression of CCR1 mRNA (PMID 30529165)
- HIF1A protein promotes the reaction [the compound deficiency results in increased expression of CCR5 mRNA] (PMID 20880076)
- [NFE2L2 protein affects the susceptibility to the compound] which affects the expression of CCR5 mRNA (PMID 30529165)
- [NFE2L2 protein affects the susceptibility to the compound] which affects the expression of CCR6 mRNA (PMID 30529165)
- [NFE2L2 protein affects the susceptibility to the compound] which affects the expression of CCR7 mRNA (PMID 30529165)
- [sulforaphane affects the susceptibility to the compound] which affects the expression of CCT2 mRNA (PMID 30529165)
- [NFE2L2 protein affects the susceptibility to the compound] which affects the expression of CCT3 mRNA (PMID 30529165)
- [sulforaphane affects the susceptibility to the compound] which affects the expression of CCT8 mRNA (PMID 30529165)
- [NFE2L2 protein affects the susceptibility to the compound] which affects the expression of CD14 mRNA (PMID 30529165)
- [NFE2L2 protein affects the susceptibility to the compound] which affects the expression of CD177 mRNA (PMID 30529165)
- [NFE2L2 protein affects the susceptibility to the compound] which affects the expression of CD19 mRNA (PMID 30529165)
- [NFE2L2 protein affects the susceptibility to the compound] which affects the expression of CD1D1 mRNA (PMID 30529165)
- [NFE2L2 protein affects the susceptibility to the compound] which affects the expression of CD2 mRNA (PMID 30529165)
- [NFE2L2 protein affects the susceptibility to the compound] which affects the expression of CD22 mRNA (PMID 30529165)
- [NFE2L2 protein affects the susceptibility to the compound] which affects the expression of CD28 mRNA (PMID 30529165)
- [NFE2L2 protein affects the susceptibility to the compound] which affects the expression of CD300A mRNA (PMID 30529165)
- the compound inhibits the reaction [the compound deficiency results in increased expression of CD36 mRNA] (PMID 22629407)
- [NFE2L2 protein affects the susceptibility to the compound] which affects the expression of CD3G mRNA (PMID 30529165)
- [N-(oxo-5,6-dihydrophenanthridin-2-yl)-N,N-dimethylacetamide hydrochloride co-treated with [the compound deficiency co-treated with Blood Glucose deficiency]] results in increased expression of CD44 mRNA (PMID 19640911)
- [NFE2L2 protein affects the susceptibility to the compound] which affects the expression of CD59A mRNA (PMID 30529165)
- [NFE2L2 protein affects the susceptibility to the compound] which affects the expression of CD68 mRNA (PMID 30529165)
- [the compound deficiency co-treated with Blood Glucose deficiency] results in increased expression of CD68 mRNA (PMID 19640911)
- [NFE2L2 protein affects the susceptibility to the compound] which affects the expression of CD69 mRNA (PMID 30529165)
- [NFE2L2 protein affects the susceptibility to the compound] which affects the expression of CD74 mRNA (PMID 30529165)
- [NFE2L2 protein affects the susceptibility to the compound] which affects the expression of CD79A mRNA (PMID 30529165)
- [NFE2L2 protein affects the susceptibility to the compound] which affects the expression of CD79B mRNA (PMID 30529165)
- [NFE2L2 protein affects the susceptibility to the compound] which affects the expression of CD80 mRNA (PMID 30529165)
- [NFE2L2 protein affects the susceptibility to the compound] which affects the expression of CD83 mRNA (PMID 30529165)
- [sulforaphane affects the susceptibility to the compound] which affects the expression of CDC16 mRNA (PMID 30529165)
- [NFE2L2 protein affects the susceptibility to the compound] which affects the expression of CDC34 mRNA (PMID 30529165)
- [NFE2L2 protein affects the susceptibility to the compound] which affects the expression of CDC42EP3 mRNA (PMID 30529165)
- [NFE2L2 protein affects the susceptibility to the compound] which affects the expression of CDC42EP4 mRNA (PMID 30529165)
- [NFE2L2 protein affects the susceptibility to the compound] which affects the expression of CDCP1 mRNA (PMID 30529165)
- [Butylated Hydroxytoluene co-treated with the compound] results in decreased expression of CDH1 protein (PMID 16272459)
- [NFE2L2 protein affects the susceptibility to the compound] which affects the expression of CDH16 mRNA (PMID 30529165)
- [NFE2L2 protein affects the susceptibility to the compound] which affects the expression of CDH2 mRNA (PMID 30529165)
- [the compound deficiency co-treated with Blood Glucose deficiency] results in increased degradation of CDH5 protein (PMID 23876515)
- [NFE2L2 protein affects the susceptibility to the compound] which affects the expression of CDK14 mRNA (PMID 30529165)
- [NFE2L2 protein affects the susceptibility to the compound] which affects the expression of CDK19 mRNA (PMID 30529165)
- the compound inhibits the reaction [the compound deficiency results in increased expression of CDKL1 mRNA] (PMID 22629407)
- [NFE2L2 protein affects the susceptibility to the compound] which affects the expression of CDKN1A mRNA (PMID 30529165)
- [NFE2L2 protein affects the susceptibility to the compound] which affects the expression of CDKN2C mRNA (PMID 30529165)
- CDX2 protein inhibits the reaction [the compound deficiency results in increased expression of CTNNB1 protein] (PMID 38295844)
- CDX2 protein inhibits the reaction [the compound deficiency results in increased expression of MYC protein] (PMID 38295844)
- [NFE2L2 protein affects the susceptibility to the compound] which affects the expression of CEBPA mRNA (PMID 30529165)
- [NFE2L2 protein affects the susceptibility to the compound] which affects the expression of CEBPB mRNA (PMID 30529165)
- [NFE2L2 protein affects the susceptibility to the compound] which affects the expression of CEBPD mRNA (PMID 30529165)
- [the compound deficiency co-treated with Blood Glucose deficiency] results in increased expression of CEBPD mRNA (PMID 19640911)
- the compound inhibits the reaction [the compound deficiency results in increased expression of CELF1 mRNA] (PMID 22629407)
- [sulforaphane affects the susceptibility to the compound] which affects the expression of CENATAC mRNA (PMID 30529165)
- [NFE2L2 protein affects the susceptibility to the compound] which affects the expression of CEP70 mRNA (PMID 30529165)
- the compound inhibits the reaction [the compound deficiency results in increased expression of CEP76 mRNA] (PMID 22629407)
- [NFE2L2 protein affects the susceptibility to the compound] which affects the expression of CERS3 mRNA (PMID 30529165)
- [NFE2L2 protein affects the susceptibility to the compound] which affects the expression of CES1D mRNA (PMID 30529165)
- [NFE2L2 protein affects the susceptibility to the compound] which affects the expression of CES1E mRNA (PMID 30529165)
- [NFE2L2 protein affects the susceptibility to the compound] which affects the expression of CES2B mRNA (PMID 30529165)
- [NFE2L2 protein affects the susceptibility to the compound] which affects the expression of CES2G mRNA (PMID 30529165)
- [NFE2L2 protein affects the susceptibility to the compound] which affects the expression of CFI mRNA (PMID 30529165)
- [NFE2L2 protein affects the susceptibility to the compound] which affects the expression of CGREF1 mRNA (PMID 30529165)
- [NFE2L2 protein affects the susceptibility to the compound] which affects the expression of CH25H mRNA (PMID 30529165)
- [NFE2L2 protein affects the susceptibility to the compound] which affects the expression of CHAC1 mRNA (PMID 30529165)
- [NFE2L2 protein affects the susceptibility to the compound] which affects the expression of CHD6 mRNA (PMID 30529165)
- [NFE2L2 protein affects the susceptibility to the compound] which affects the expression of CHI3L1 mRNA (PMID 30529165)
- [NFE2L2 protein affects the susceptibility to the compound] which affects the expression of CHIA mRNA (PMID 30529165)
- [NFE2L2 protein affects the susceptibility to the compound] which affects the expression of CHL1 mRNA (PMID 30529165)
- the compound inhibits the reaction [the compound deficiency results in decreased expression of CHMP6 mRNA] (PMID 22629407)
- [NFE2L2 protein affects the susceptibility to the compound] which affects the expression of CHPT1 mRNA (PMID 30529165)
- [NFE2L2 protein affects the susceptibility to the compound] which affects the expression of CHRDL1 mRNA (PMID 30529165)
- CHRM2 gene mutant form results in decreased susceptibility to the compound (PMID 24571919)
- CHRM2 gene SNP results in decreased susceptibility to the compound (PMID 24571919)
- [NFE2L2 protein affects the susceptibility to the compound] which affects the expression of CHRNA7 mRNA (PMID 30529165)
- [NFE2L2 protein affects the susceptibility to the compound] which affects the expression of CHST7 mRNA (PMID 30529165)
- [NFE2L2 protein affects the susceptibility to the compound] which affects the expression of CHSY3 mRNA (PMID 30529165)
- [NFE2L2 protein affects the susceptibility to the compound] which affects the expression of CHTF8 mRNA (PMID 30529165)
- [NFE2L2 protein affects the susceptibility to the compound] which affects the expression of CKAP2 mRNA (PMID 30529165)
- [NFE2L2 protein affects the susceptibility to the compound] which affects the expression of CKM mRNA (PMID 30529165)
- [NFE2L2 protein affects the susceptibility to the compound] which affects the expression of CKMT1 mRNA (PMID 30529165)
- [NFE2L2 protein affects the susceptibility to the compound] which affects the expression of CKMT2 mRNA (PMID 30529165)
- [NFE2L2 protein affects the susceptibility to the compound] which affects the expression of CLDN10 mRNA (PMID 30529165)
- [NFE2L2 protein affects the susceptibility to the compound] which affects the expression of CLDN4 mRNA (PMID 30529165)
- [the compound deficiency co-treated with Blood Glucose deficiency] results in increased degradation of CLDN5 protein (PMID 23876515)
- [NFE2L2 protein affects the susceptibility to the compound] which affects the expression of CLDN8 mRNA (PMID 30529165)
- [NFE2L2 protein affects the susceptibility to the compound] which affects the expression of CLEC1A mRNA (PMID 30529165)
- [NFE2L2 protein affects the susceptibility to the compound] which affects the expression of CLEC3B mRNA (PMID 30529165)
- [NFE2L2 protein affects the susceptibility to the compound] which affects the expression of CLEC5A mRNA (PMID 30529165)
- [sulforaphane affects the susceptibility to the compound] which affects the expression of CLPTM1 mRNA (PMID 30529165)
- [NFE2L2 protein affects the susceptibility to the compound] which affects the expression of CLSTN1 mRNA (PMID 30529165)
- [NFE2L2 protein affects the susceptibility to the compound] which affects the expression of CLTB mRNA (PMID 30529165)
- [sulforaphane affects the susceptibility to the compound] which affects the expression of CLUH mRNA (PMID 30529165)
- [NFE2L2 protein affects the susceptibility to the compound] which affects the expression of CMAH mRNA (PMID 30529165)
- [NFE2L2 protein affects the susceptibility to the compound] which affects the expression of CMTM8 mRNA (PMID 30529165)
- [NFE2L2 protein affects the susceptibility to the compound] which affects the expression of CMTR2 mRNA (PMID 30529165)
- [NFE2L2 protein affects the susceptibility to the compound] which affects the expression of CMYA5 mRNA (PMID 30529165)
- [NFE2L2 protein affects the susceptibility to the compound] which affects the expression of CNKSR1 mRNA (PMID 30529165)
- [sulforaphane affects the susceptibility to the compound] which affects the expression of CNOT6 mRNA (PMID 30529165)
- [sulforaphane affects the susceptibility to the compound] which affects the expression of CNOT9 mRNA (PMID 30529165)
- the compound inhibits the reaction [the compound deficiency results in decreased expression of CNPY2 mRNA] (PMID 22629407)
- [NFE2L2 protein affects the susceptibility to the compound] which affects the expression of COA7 mRNA (PMID 30529165)
- Y 27632 inhibits the reaction [the compound results in increased expression of COL1A1 mRNA] (PMID 21439370)
- Y 27632 inhibits the reaction [the compound results in increased expression of COL1A2 mRNA] (PMID 21439370)
- [NFE2L2 protein affects the susceptibility to the compound] which affects the expression of COL4A2 mRNA (PMID 30529165)
- [NFE2L2 protein affects the susceptibility to the compound] which affects the expression of COL4A3 mRNA (PMID 30529165)
- [NFE2L2 protein affects the susceptibility to the compound] which affects the expression of COL4A4 mRNA (PMID 30529165)
- [NFE2L2 protein affects the susceptibility to the compound] which affects the expression of COL4A5 mRNA (PMID 30529165)
- [NFE2L2 protein affects the susceptibility to the compound] which affects the expression of COL5A2 mRNA (PMID 30529165)
- [NFE2L2 protein affects the susceptibility to the compound] which affects the expression of COLGALT2 mRNA (PMID 30529165)
- the compound inhibits the reaction [the compound deficiency results in decreased expression of COMMD7 mRNA] (PMID 22629407)
- the compound inhibits the reaction [the compound deficiency results in increased expression of COPS2 mRNA] (PMID 22629407)
- [NFE2L2 protein affects the susceptibility to the compound] which affects the expression of COQ10B mRNA (PMID 30529165)
- [NFE2L2 protein affects the susceptibility to the compound] which affects the expression of CORIN mRNA (PMID 30529165)
- NFE2L2 protein affects the reaction [[sulforaphane co-treated with the compound] results in increased expression of COX1 protein] (PMID 30529165)
- [sulforaphane co-treated with the compound] results in increased expression of COX1 protein (PMID 30529165)
- the compound inhibits the reaction [the compound deficiency results in decreased expression of COX5A mRNA] (PMID 22629407)
- [NFE2L2 protein affects the susceptibility to the compound] which affects the expression of COX7A1 mRNA (PMID 30529165)
- [NFE2L2 protein affects the susceptibility to the compound] which affects the expression of COX8B mRNA (PMID 30529165)
- [NFE2L2 protein affects the susceptibility to the compound] which affects the expression of CPAP mRNA (PMID 30529165)
- [NFE2L2 protein affects the susceptibility to the compound] which affects the expression of CPM mRNA (PMID 30529165)
- [NFE2L2 protein affects the susceptibility to the compound] which affects the expression of CPNE2 mRNA (PMID 30529165)
- Rosiglitazone inhibits the reaction [the compound deficiency results in decreased expression of CPT1B mRNA] (PMID 21113404)
- [NFE2L2 protein affects the susceptibility to the compound] which affects the expression of CPT1C mRNA (PMID 30529165)
- [NFE2L2 protein affects the susceptibility to the compound] which affects the expression of CPXM1 mRNA (PMID 30529165)
- [NFE2L2 protein affects the susceptibility to the compound] which affects the expression of CR2 mRNA (PMID 30529165)
- [NFE2L2 protein affects the susceptibility to the compound] which affects the expression of CRCT1 mRNA (PMID 30529165)
- the compound inhibits the reaction [the compound deficiency results in increased expression of CREBBP mRNA] (PMID 22629407)
- [NFE2L2 protein affects the susceptibility to the compound] which affects the expression of CREBL2 mRNA (PMID 30529165)
- [NFE2L2 protein affects the susceptibility to the compound] which affects the expression of CREBRF mRNA (PMID 30529165)
- [NFE2L2 protein affects the susceptibility to the compound] which affects the expression of CRIP1 mRNA (PMID 30529165)
- [NFE2L2 protein affects the susceptibility to the compound] which affects the expression of CRLF2 mRNA (PMID 30529165)
- [NFE2L2 protein affects the susceptibility to the compound] which affects the expression of CRLF3 mRNA (PMID 30529165)
- [NFE2L2 protein affects the susceptibility to the compound] which affects the expression of CRY1 mRNA (PMID 30529165)
- [sulforaphane affects the susceptibility to the compound] which affects the expression of CS mRNA (PMID 30529165)
- [NFE2L2 protein affects the susceptibility to the compound] which affects the expression of CSAD mRNA (PMID 30529165)
- the compound inhibits the reaction [the compound deficiency results in increased expression of CSDE1 mRNA] (PMID 22629407)
- [NFE2L2 protein affects the susceptibility to the compound] which affects the expression of CSF1 mRNA (PMID 30529165)
- [NFE2L2 protein affects the susceptibility to the compound] which affects the expression of CSF3 mRNA (PMID 30529165)
- [NFE2L2 protein affects the susceptibility to the compound] which affects the expression of CSRNP1 mRNA (PMID 30529165)
- [NFE2L2 protein affects the susceptibility to the compound] which affects the expression of CSRP3 mRNA (PMID 30529165)
- [sulforaphane affects the susceptibility to the compound] which affects the expression of CST3 mRNA (PMID 30529165)
- [NFE2L2 protein affects the susceptibility to the compound] which affects the expression of CSTB mRNA (PMID 30529165)
- [NFE2L2 protein affects the susceptibility to the compound] which affects the expression of CSTF1 mRNA (PMID 30529165)
- [sulforaphane affects the susceptibility to the compound] which affects the expression of CTDNEP1 mRNA (PMID 30529165)
- [NFE2L2 protein affects the susceptibility to the compound] which affects the expression of CTDP1 mRNA (PMID 30529165)

Compound: Oxygen (MeSH D010100)
